Pathway: phosphatidylglycerol biosynthesis
Organism: Danio rerio (Zebrafish) (Brachydanio rerio)

Class: Phospholipid metabolism

Sub-pathway: phosphatidylglycerol from CDP-diacylglycerol
Step 2 of 2: Phosphatidylglycerophosphatase and protein-tyrosine phosphatase 1, gene ptpmt1, UniProt A1L293, EC 3.1.3.27, 3.1.3.16, 3.1.3.48
  a 1,2-diacyl-sn-glycero-3-phospho-(1'-sn-glycero-3'-phosphate) + H2O => a 1,2-diacyl-sn-glycero-3-phospho-(1'-sn-glycerol) + phosphate [RHEA:33751]
  O-phospho-L-tyrosyl-[protein] + H2O => L-tyrosyl-[protein] + phosphate [RHEA:10684]
  O-phospho-L-seryl-[protein] + H2O => L-seryl-[protein] + phosphate [RHEA:20629]
  O-phospho-L-threonyl-[protein] + H2O => L-threonyl-[protein] + phosphate [RHEA:47004]
  1,2-di-(9Z-octadecenoyl)-sn-glycero-3-phospho-(1'-sn-glycerol-3'-phosphate) + H2O => 1,2-di-(9Z-octadecenoyl)-sn-glycero-3-phospho-(1'-sn-glycerol) + phosphate [RHEA:42304]
  1,2-dioctanoyl-sn-glycero-3-phospho-(1D-myo-inositol-5-phosphate) + H2O => 1,2-dioctanoyl-sn-glycero-3-phospho-(1D-myo-inositol) + phosphate [RHEA:42308]
  a 1-acyl-2-hexanoyl-sn-glycero-3-phospho-(1D-myo-inositol-5-phosphate) + H2O => a 1-acyl-2-hexanoyl-sn-glycero-3-phospho-(1D-myo-inositol) + phosphate [RHEA:42320]
  1,2-dibutyryl-sn-glycero-3-phospho-(1D-myo-inositol-5-phosphate) + H2O => 1,2-dibutyryl-sn-glycero-3-phospho-(1D-myo-inositol) + phosphate [RHEA:42584]
  Location: Mitochondrion inner membrane; Peripheral membrane protein; Matrix side
  Function: Lipid phosphatase which dephosphorylates phosphatidylglycerophosphate (PGP) to phosphatidylglycerol (PG) (By similarity). PGP is an essential intermediate in the biosynthetic pathway of cardiolipin, a mitochondrial-specific phospholipid regulating the membrane integrity and activities of the organelle (By similarity). Has also been shown to display phosphatase activity toward phosphoprotein substrates, specifically mediates dephosphorylation of mitochondrial proteins, thereby playing an essential role in ATP production (By similarity). Has probably a preference for proteins phosphorylated on Ser and/or Thr residues compared to proteins phosphorylated on Tyr residues (By similarity). Probably involved in regulation of insulin secretion in pancreatic beta cells (By similarity). Is a regulator of succinate deshydrogenase (SDH) phosphorylation status involved in the control of glucose homeostasis (PubMed:25660020). Prevents intrinsic apoptosis, by regulating mitochondrial membrane integrity (By similarity).
  Evidence for the pathway: by similarity
